mannitol-1-phosphatase
Rhea reaction RHEA:19537

Enzyme classification: EC 3.1.3.22, mannitol-1-phosphatase
Equation: D-mannitol 1-phosphate + H2O = D-mannitol + phosphate
Left side:
- D-mannitol 1-phosphate [D-mannitol 1-phosphate(2−)]: CHEBI:61381; formula C6H13O9P, charge -2; SMILES O=P([O-])([O-])OC[C@@H](O)[C@@H](O)[C@H](O)[C@H](O)CO
- H2O [water]: CHEBI:15377; formula H2O, charge 0; SMILES O
Right side:
- D-mannitol: CHEBI:16899; formula C6H14O6, charge 0; SMILES OC[C@@H](O)[C@@H](O)[C@H](O)[C@H](O)CO
- phosphate [hydrogenphosphate]: CHEBI:43474; formula HO4P, charge -2; SMILES O=P([O-])([O-])O
Reaction SMILES (left to right): O=P([O-])([O-])OC[C@@H](O)[C@@H](O)[C@H](O)[C@H](O)CO.[H]O[H]>>OC[C@@H](O)[C@@H](O)[C@H](O)[C@H](O)CO.O=P([O-])([O-])O
Status: approved, chemically balanced.
Gene Ontology function: GO:0050084 mannitol-1-phosphatase activity
Cross-references: MetaCyc MANNITOL-1-PHOSPHATASE-RXN; KEGG R02167

Enzymes curated in Swiss-Prot (4 proteins, 3 organisms):
- Eimeria tenella (Coccidian parasite): Mannitol-1-phosphatase (O43980; experimental; PMID:9461622)
- Escherichia coli (strain K12): hxpB, Hexitol phosphatase B (P77247; experimental; PMID:27941785); hxpA, Hexitol phosphatase A (P77625; experimental; PMID:27941785)
- Escherichia coli O157:H7: hxpB, Hexitol phosphatase B (Q7ADF8; by similarity)

Literature: PMID:16663332, PMID:13787089, PMID:9461622
